Pathway figure: Effects of SARS-CoV-2 infection on modulating innate immunity and strategies of combating inflammatory response for COVID-19 therapy
Paper: The effects of SARS-CoV-2 infection on modulating innate immunity and strategies of combating inflammatory response for COVID-19 therapy. Yiran Wang, et al. J Biomed Sci. 2022;29:27. PMC9063252, F8
Automatic matches of the figure's words to Homo sapiens gene names (unchecked): AAK1, HDAC2, ACE2

Caption: A diagram of anti-inflammation drugs against SARS-CoV-2 infection [, ]. When SARS-CoV-2 enters host cells and releases RNA, inflammatory response causes severe damage. Tocilizumab and sgp130 work together against IL-6, while Baricitinib targets JAK signaling pathway. The anti-inflammatory effect of corticosteroids is based on the activation of GR. sgp130, soluble gp130; GR, glucocorticoid receptors; HAT, histone acetyltransferase; HDAC2, histone deacetylase2; CBP, cAMP-response-element-binding-protein-binding protein, pCAF, p300/CBP-associated factor; JAK, Janus Kinase; STAT, signal transducer and activator of transcription; AAK1, AP2-associated protein kinase 1. (Created with BioRender.com.)
